Events in order:
1. Molecular initiating event: Binding of antagonist to thyroid hormone receptor [molecular level]
2. Molecular initiating event: Binding of antagonist to glucocorticoid hormone receptor [molecular level]
3. Molecular initiating event: Binding of (ant)agonist to liver X receptor [molecular level]
4. Molecular initiating event: Binding of (ant)agonist to peroxisome proliferator–activated receptor alpha [molecular level]
5. Key event: Antagonism, Thyroid Receptor [molecular level]
6. Key event: Antagonism, Glucocorticoid hormone receptor [molecular level]
7. Key event: Altered peroxisome proliferator–activated receptor alpha activity [molecular level]
8. Key event: Altered, cholesterol metabolism [molecular level]
9. Key event: Altered Liver X receptor activity [molecular level]
10. Key event: Reduced number of oligodendrocytes [cellular level]
11. Key event: Hypomyelination [tissue level]
12. Key event: Altered, white brain matter [tissue level]
13. Adverse outcome: Impairment, Learning and memory [individual level]

Causal links:
- Binding of antagonist to thyroid hormone receptor leads to Antagonism, Thyroid Receptor (adjacent, evidence high)
- Binding of antagonist to glucocorticoid hormone receptor leads to Antagonism, Glucocorticoid hormone receptor (adjacent, evidence high)
- Binding of (ant)agonist to liver X receptor leads to Altered Liver X receptor activity (adjacent, evidence high)
- Binding of (ant)agonist to peroxisome proliferator–activated receptor alpha leads to Altered peroxisome proliferator–activated receptor alpha activity (adjacent, evidence high)
- Binding of (ant)agonist to liver X receptor leads to Altered, cholesterol metabolism (adjacent, evidence moderate)
- Binding of (ant)agonist to peroxisome proliferator–activated receptor alpha leads to Altered, cholesterol metabolism (adjacent, evidence moderate)
- Antagonism, Thyroid Receptor leads to Reduced number of oligodendrocytes (adjacent, evidence moderate)
- Altered, cholesterol metabolism leads to Reduced number of oligodendrocytes (adjacent, evidence moderate)
- Altered, cholesterol metabolism leads to Altered Liver X receptor activity (adjacent, evidence moderate)
- Reduced number of oligodendrocytes leads to Hypomyelination (adjacent, evidence high)
- Hypomyelination leads to Altered, white brain matter (adjacent, evidence high)
- Altered, white brain matter leads to Impairment, Learning and memory (adjacent, evidence high)
- Binding of (ant)agonist to peroxisome proliferator–activated receptor alpha leads to Reduced number of oligodendrocytes (non-adjacent, evidence moderate)
- Antagonism, Thyroid Receptor leads to Hypomyelination (non-adjacent, evidence moderate)
- Altered Liver X receptor activity leads to Reduced number of oligodendrocytes (non-adjacent, evidence moderate)

Name: Reduced oligodendrocyte differentiation during neurodevelopment leading to impaired learning and memory
Adverse outcome pathway 525, AOP-Wiki. Short name: Oligodendrocyte differentiation and DNT

Regulatory relevance (Impairment, Learning and memory):
A prime example of impairments in learning and memory as the adverse outcome for regulatory action is developmental lead exposure and IQ function in children (Bellinger, 2012). Most methods are well established in the published literature and many have been engaged to evaluate the effects of developmental thyroid disruption. The US EPA and OECD Developmental Neurotoxicity (DNT) Guidelines (OCSPP 870.6300 or OECD TG 426) as well as OECD TG 443 (OECD, 2018) both require testing of learning and memory (USEPA, 1998; OECD, 2007) advising to use the following tests passive avoidance, delayed-matching-to-position for the adult rat and for the infant rat, olfactory conditioning, Morris water maze, Biel or Cincinnati maze, radial arm maze, T-maze, and acquisition and retention of schedule-controlled behavior. These DNT Guidelines have been deemed valid to identify developmental neurotoxicity and adverse neurodevelopmental outcomes (Makris et al., 2009).
Also, in the frame of the OECD GD 43 (2008) on reproductive toxicity, learning and memory testing may have potential to be applied in the context of developmental neurotoxicity studies. However, many of the learning and memory tasks used in guideline studies may not readily detect subtle impairments in cognitive function associated with modest degrees of developmental thyroid disruption (Gilbert et al., 2012).

Known modulating factors:
Modulating Factor (MF) | Influence or Outcome | KER(s) involved
| |